A lipid-related gene of Mus musculus (LIPID MAPS Proteome Database).

EC Number: 2.7.1.91
Summary: This gene encodes a kinase that phosphorylates sphingosine into sphingosine-1-phosphate, which is involved in cell differentiation, motility, and apoptosis. The encoded protein plays a role in maintaining cellular levels of sphingosine-1-phosphate. Alternative splicing results in multiple transcript variants. [provided by RefSeq, Feb 2010]
Catalytic Activity: ATP + sphinganine = ADP + sphinganine 1- phosphate.
Catalytic Activity: ATP + sphingosine = ADP + sphingosine 1- phosphate.
Cofactor: Name=Mg(2+); Xref=ChEBI:CHEBI:18420; Evidence={ECO:0000250};
Function: Catalyzes the phosphorylation of sphingosine to form sphingosine 1-phosphate (SPP), a lipid mediator with both intra- and extracellular functions. Also acts on D-erythro-sphingosine and to a lesser extent sphinganine, but not other lipids, such as D,L-threo-dihydrosphingosine, N,N-dimethylsphingosine, diacylglycerol, ceramide, or phosphatidylinositol (By similarity). {ECO:0000250}.
Similarity: Contains 1 DAGKc domain. {ECO:0000255 PROSITE- ProRule:PRU00783}.
Subcellular Location: Cytoplasm {ECO:0000250}. Nucleus {ECO:0000250}. Cell membrane {ECO:0000250}. Note=Translocated from the cytoplasm to the plasma membrane in a CIB1-dependent manner. {ECO:0000250}.
Subunit: Binds to calmodulin. Interacts with SPHKAP. Interacts with CIB1, the interaction occurs in a calcium-dependent manner (By similarity). Interacts with ACY1. {ECO:0000250, ECO:0000269 PubMed:15196915}.
KEGG pathways: Calcium signaling pathway; Fc gamma R-mediated phagocytosis; Tuberculosis; VEGF signaling pathway
GO function: ATP binding (IEA); D-erythro-sphingosine kinase activity (ISS); DNA binding (ISA); NAD+ kinase activity (IEA); calmodulin binding (ISA); diacylglycerol kinase activity (IEA); magnesium ion binding (ISS); sphinganine kinase activity (ISA)
GO process: blood vessel development (IGI); brain development (IGI); calcium-mediated signaling (IEA); cellular response to growth factor stimulus (IEA); cellular response to hydrogen peroxide (IEA); cellular response to starvation (IEA); cyclooxygenase pathway (IEA); female pregnancy (IEA); inflammatory response (IMP); lipid phosphorylation (ISA); negative regulation of apoptotic process (IEA); positive regulation of NF-kappaB import into nucleus (ISS); positive regulation of NF-kappaB transcription factor activity (ISS); positive regulation of angiogenesis (IEA); positive regulation of cell growth (IEA); positive regulation of cell migration (IEA); positive regulation of cell proliferation (IGI); positive regulation of fibroblast proliferation (IEA); positive regulation of mitotic cell cycle (IEA); positive regulation of neuron projection development (IEA); positive regulation of neurotransmitter secretion (IEA); positive regulation of protein phosphorylation (IEA); positive regulation of protein ubiquitination (ISS); positive regulation of smooth muscle contraction (IEA); protein kinase C-activating G-protein coupled receptor signaling pathway (IEA); regulation of interleukin-1 beta production (IMP); regulation of tumor necrosis factor-mediated signaling pathway (ISS); response to ATP (IEA); response to amine (IEA); response to interleukin-1 (IEA); response to magnesium ion (IEA); response to progesterone (IEA); sphingosine metabolic process (ISS)
GO component: axon (IEA); cytoplasm (ISS); cytosol (IEA); nucleus (IEA); plasma membrane (ISS); synaptic vesicle (IEA)
Domains: ATP-NAD kinase-like domain; Diacylglycerol kinase, catalytic domain

Name of this entry: Sphk1, sphingosine kinase 1 (Mus musculus).